Ext1 mouse PMID:25202142
GO-CAM causal activity model. Organism: Mus musculus.

Activities:
1. activity of Ext1 [mutant phenotype: PMID 25202142]
   is causally upstream of or within hematopoietic stem cell homeostasis [mutant phenotype: PMID 25202142] (hematopoietic stem and progenitor cell)
2. activity of Ext1 [mutant phenotype: PMID 25202142]
   is causally upstream of or within response to growth factor [mutant phenotype: PMID 25202142] (Csf3)
3. activity of Ext1 [mutant phenotype: PMID 25202142]
   is causally upstream of or within gene expression [mutant phenotype: PMID 25202142] (Vcam1 production)
4. activity of Ext1 [mutant phenotype: PMID 25202142]
   is causally upstream of or within hematopoietic stem cell migration to bone marrow [mutant phenotype: PMID 25202142]
5. activity of Ext1 [mutant phenotype: PMID 25202142]
   is causally upstream of or within hematopoietic progenitor cell differentiation [mutant phenotype: PMID 25202142] (hematopoietic stem and progenitor cell)

Gene products: Ext1